Organism: Geobacillus sp. (strain WCH70)

Member: Phosphate acyltransferase, gene plsX (GWCH70_1079), UniProt C5D8T2, EC 2.3.1.274
  a fatty acyl-[ACP] + phosphate = an acyl phosphate + holo-[ACP] [RHEA:42292]
  Location: Cytoplasm
  Function: Catalyzes the reversible formation of acyl-phosphate (acyl-PO(4)) from acyl-[acyl-carrier-protein] (acyl-ACP). This enzyme utilizes acyl-ACP as fatty acyl donor, but not acyl-CoA.
  Evidence for the pathway: by sequence model
Member: Glycerol-3-phosphate acyltransferase, gene plsY (GWCH70_1592), UniProt C5DAS3, EC 2.3.1.275
  an acyl phosphate + sn-glycerol 3-phosphate = a 1-acyl-sn-glycero-3-phosphate + phosphate [RHEA:34075]
  Location: Cell membrane; Multi-pass membrane protein
  Function: Catalyzes the transfer of an acyl group from acyl-phosphate (acyl-PO(4)) to glycerol-3-phosphate (G3P) to form lysophosphatidic acid (LPA). This enzyme utilizes acyl-phosphate as fatty acyl donor, but not acyl-CoA or acyl-ACP.
  Evidence for the pathway: by sequence model

Pathway: phospholipid metabolism (lipid metabolism) in Geobacillus sp. (strain WCH70).
